catechol degradation I (meta-cleavage pathway)

7 reactions in ModelSEED biochemistry, ordered through shared intermediates.

1. acetaldehyde:NAD+ oxidoreductase (CoA-acetylating) (rxn00171): NAD + CoA + Acetaldehyde <=> NADH + Acetyl-CoA + H+. EC 1.2.1.10; dG'0 -4.9 +/- 0.6 kcal/mol (openTECR)
2. 4-hydroxy-2-oxopentanoate pyruvate-lyase (acetaldehyde-forming) (rxn00540): Pyruvate + Acetaldehyde <=> 4-Hydroxy-2-oxovalerate. EC 4.1.3.39; dG'0 -2.4 +/- 0.5 kcal/mol (eQuilibrator)
3. unnamed reaction (rxn46208): 4-Hydroxy-2-oxovalerate <=> H2O + (2Z)-2-hydroxypenta-2,4-dienoate. dG'0 5.1 +/- 0.5 kcal/mol (eQuilibrator)
4. Catechol:oxygen 2,3-oxidoreductase (decyclizing) (rxn00587): O2 + Catechol => H+ + 2-Hydroxymuconic semialdehyde. EC 1.13.11.2
5. HOD hydrolase (rxn18913): H2O + 2-Hydroxymuconic semialdehyde => Formate + H+ + 2-keto-4-pentenoate. EC 3.7.1.9; dG'0 -14.0 +/- 0.5 kcal/mol (eQuilibrator)
6. 2-keto-4-pentenoate (vinylpyruvate)hydratase (rxn17400): H2O + 2-keto-4-pentenoate <=> 4-Hydroxy-2-oxovalerate. EC 4.2.1.80; dG'0 -0.6 +/- 0.4 kcal/mol (eQuilibrator)
7. unnamed reaction (rxn41021): H2O + 2-Hydroxymuconic semialdehyde => Formate + H+ + (2Z)-2-hydroxypenta-2,4-dienoate. EC 3.7.1.9; dG'0 -9.5 +/- 0.5 kcal/mol (eQuilibrator)

Classes: Benzoate Degradation; Mandelate Degradation; Catechol Degradation; Toluene Degradation; Aromatic Compound Degradation; Degradation/Utilization/Assimilation

Contained in: naphthalene degradation to acetyl-CoA; meta cleavage pathway of aromatic compounds; toluene degradation IV (aerobic) (via catechol); mandelate degradation to acetyl-CoA; superpathway of aerobic toluene degradation; superpathway of aromatic compound degradation via 3-oxoadipate; superpathway of aromatic compound degradation via 2-hydroxypentadienoate

Contains: 2-hydroxypenta-2,4-dienoate degradation; catechol degradation to 2-hydroxypentadienoate I